Pathway figure: Personalised Medicine for Colorectal Cancer Using Mechanism-Based Machine Learning Models
Paper: Personalised Medicine for Colorectal Cancer Using Mechanism-Based Machine Learning Models. Annabelle Nwaokorie, et al. Int J Mol Sci. 2021 Sep;22(18):9970. PMC8467693, F1
Automatic matches of the figure's words to Homo sapiens gene names (unchecked): WNT3A, CTNNB1, CCND1, MYC, MYCN, DKK1

Caption: Cascade of events in the WNT Signalling Pathway. Our approach is to combine critical features (genes forming the model) from the most recent mathematical model of the WNT STN, by Kogan et al., with adjustable machine learning models []. The schematic represents the initial steps of activation of the WNT pathway. WNT binds to FZD (frizzled), and the co-receptor LRP5/6 (low-density lipoprotein receptor-related protein 5/6), which is recruited in the vicinity of FZD receptors upon WNT binding. This binding prevents the formation of the whole destruction complex consisting of AXIN, APC, and GSK3β (Glycogen Synthase Kinase 3 Beta), thereby causing rising levels of β-catenin, β-catenin translocation into the nucleus, and expression of WNT target genes, CCND1 (Cyclin D1), MYC, MYCN, AXIN2, and FZD7 []. Using machine learning tools, such as PROGENy, the WNT pathway activity can be calculated for each individual patient by analysing their gene expression [,]. Created with BioRender.com.
